CACNA1G (Homo sapiens): relations recorded in HumanCyc
These relations were computed from reaction records, so a cited paper may support only one of the underlying steps.

CACNA1G catalyses a step that follows the step catalysed by SLC24A1; SLC8A3.
CACNA1G catalyses a step that precedes the step catalysed by SLC24A1; SLC8A3.
CACNA1G controls transport of the chemical calcium(2+).